Tubulins
Organism: Homo sapiens
Source: scConnect, family

Members (6):
1. TUBA1A, TUBA4A, TUBB, TUBB3, TUBB4B, TUBB8